Regulon: CadR-PbrR regulon
Species: Polaromonas sp. JS666
Database: RegPrecise 3
Biological process: Lead resistance; Cadmium resistance
Effector: Lead ion, (Pb2+); Cadmium, ion (Cd2+)
Regulator family: MerR
Regulog: CadR-PbrR - Comamonadaceae
Regulator type: Transcription factor
Regulation mode: activator
Size: 1 genes in 1 operons
Method: comparative genomics reconstruction; positions are relative to the first gene's start codon

Regulated operons:
- czcD. Site: ACCTTGAAGTGGGTCCAGGGT at -60 (score 5.3). Genes: czcD (Bpro_3481): Co/Zn/Cd efflux protein.
